Complex: MKS transition zone complex
Organism: Homo sapiens
Complex Portal accession: CPX-2531
Also called: B9D complex; Tectonic-like complex; Meckel-Gruber Syndrome complex

Part of the transition zone, a barrier located at the base of cilia which separates the interior and exterior of cilia. The transition zone is characterized by Y-shaped structures that span from the axoneme to the ciliary membrane and comprises of the MKS and NPHP (CPX-2806) modules. The MKS1-B9D2-B9D1 sub-complex functions as a diffusion barrier preventing exchange of transmembrane proteins between the cilia and plasma membranes

Gene Ontology: MKS complex (GO:0036038); ciliary transition zone (GO:0035869); protein localization to ciliary transition zone (GO:1904491)

Components:
- TCTN1 (Tectonic-1, UniProt Q2MV58)
- TMEM67 (Meckelin, UniProt Q5HYA8)
- TCTN3 (Tectonic-3, UniProt Q6NUS6)
- TMEM107 (Transmembrane protein 107, UniProt Q6UX40)
- TMEM17 (Transmembrane protein 17, UniProt Q86X19)
- AHI1 (Jouberin, UniProt Q8N157)
- TCTN2 (Tectonic-2, UniProt Q96GX1)
- TMEM237 (Transmembrane protein 237, UniProt Q96Q45)
- B9D2 (B9 domain-containing protein 2, UniProt Q9BPU9)
- TMEM231 (Transmembrane protein 231, UniProt Q9H6L2)
- MKS1 (Tectonic-like complex member MKS1, UniProt Q9NXB0)
- TMEM216 (Transmembrane protein 216, UniProt Q9P0N5)
- CC2D2A (Coiled-coil and C2 domain-containing protein 2A, UniProt Q9P2K1)
- B9D1 (B9 domain-containing protein 1, UniProt Q9UPM9)

Disease: A rare, lethal, genetic, multiple congenital anomaly disorder characterized by the triad of brain malformation mainly occipital encephalocele, large polycystic kidneys, and polydactyly as well as associated abnormalities that may include cleft lip/palate, cardiac and genital anomalies, central nervous system (CNS) malformations, liver fibrosis, and bone dysplasia. [ Orphanet : 564 ]; Joubert syndrome (JS) is characterized by congenital malformation of the brainstem and agenesis or hypoplasia of the cerebellar vermis leading to an abnormal respiratory pattern, nystagmus, hypotonia, ataxia, and delay in achieving motor milestones. [ Orphanet : 475 ]
Reactome: R-HSA-5626670
hu.MAP: huMAP3_15177.1
Evidence: biological system reconstruction evidence based on inference from background scientific knowledge used in manual assertion (ECO:0005547)
References: PMID 32726168, PMID 22179047, PMID 28401750